Uncovering Mechanisms of Zanthoxylum piperitum Fruits for the Alleviation of Rheumatoid Arthritis Based on Network Pharmacology
Uncovering Mechanisms of Zanthoxylum piperitum Fruits for the Alleviation of Rheumatoid Arthritis Based on Network Pharmacology. Kikwang Oh, et al. Biology (Basel). 2021 Aug;10(8):703. PMC8389290, F7

KEGG pathway enrichment map. (A) MAPK signaling pathway. (B) PPAR signaling pathway. Red rectangles represent key targets: (1) FGF1, FGF2, VEGFA; (2) TNFRSF1A; (3) PRKCA; (4) PLA2G4A; (5) PPARA; (6) PPARD; (7) PPARG; (8) MMP1; (9) FABP3.

Candidate Homo sapiens genes, from OCR of the figure and alias matching: TNF, EGF, DAO, DAXX, MAK, NPB, MAX, APOA1, PLTP, MMP1, UCP1, ILK, UBC, AQP7
